Candidate Homo sapiens genes, from OCR of the figure and alias matching: EGR1, NOX4, MAPK1, MAPK3, MAPK11, MAPK12, MAPK13, MAPK14, MAPK8, MAPK9, MAPK10, CRK, AIMP2, GRAP2, AHSA1, POLDIP2

Caption: MSC–EVs carrying miR-181a–2–3p into SH-SY5Y cells inhibit EGR1 to suppress NOX4 transcription and activation of p38 MAPK pathway, thereby repressing the apoptosis and OS of SH-SY5Y cells in PD.
Paper: MicroRNA-181a–2–3p shuttled by mesenchymal stem cell-secreted extracellular vesicles inhibits oxidative stress in Parkinson’s disease by inhibiting EGR1 and NOX4. Jianjun Ma, et al. Cell Death Discov. 2022;8:33. PMC8786891, F10
Pathway figure: MicroRNA-181a–2–3p shuttled by mesenchymal stem cell-secreted extracellular vesicles inhibits oxidative stress in Parkinson’s disease by inhibiting EGR1 and NOX4
